Drug group: Endralazine
KEGG drug group DG00262

Class
* Cardiovascular agent
* DG02046  Hydrazinophthalazine derivative

Members
* D08254  Endralazine (INN)
* D03994  Endralazine mesylate (USAN)

Comment
* ATC code: C02DB03
